CCA1 regulon
Arabidopsis thaliana, ATRM (Arabidopsis Transcriptional Regulatory Map)

Regulator gene: AT2G46830, circadian clock associated 1

Activated targets (9):
- CRY2 (AT1G04400), cryptochrome 2: PMID 15748298
- CAB1 (AT1G29930), chlorophyll A/B binding protein 1: PMID 17229141, 10482655
- GBSS1 (AT1G32900), UDP-Glycosyltransferase superfamily protein: PMID 16055686, 12777053
- FT (AT1G65480), PEBP (phosphatidylethanolamine-binding protein) family protein: PMID 19011118, 15014450
- PIF4 (AT2G43010), phytochrome interacting factor 4: PMID 19805390
- APRR9 (AT2G46790), pseudo-response regulator 9: PMID 15649364, 17683937, 17483414, 19377451, 20233950
- GLN1.3 (AT3G17820), glutamine synthetase 1.3: PMID 18344319
- PIL6 (AT3G59060), phytochrome interacting factor 3-like 6: PMID 19805390
- APRR7 (AT5G02810), pseudo-response regulator 7: PMID 15649364, 17877705, 17683937, 17483414, 19377451, 20233950

Repressed targets (12):
- LHY (AT1G01060), Homeodomain-like superfamily protein: PMID 17496120, 19218364, 12096093, 19675111, 16729049, 10097183, 10469647
- GI (AT1G22770), gigantea protein (GI): PMID 16006578, 19011118, 21205033, 12015970, 17504813, 15014450, 21474993, 19029881, 18480377, 21483796, 21236675, 10469647
- ATGRP7 (AT2G21660), cold, circadian rhythm, and rna binding 2: PMID 12574129, 17617174, 12096093, 14555691
- ELF4 (AT2G40080), EARLY FLOWERING-like protein (DUF1313): PMID 21499259
- PCL1 (AT3G46640), Homeodomain-like superfamily protein: PMID 18375597, 21447790, 16006522
- ASN1 (AT3G47340), glutamine-dependent asparagine synthase 1: PMID 18344319
- CO (AT5G15840), B-box type zinc finger protein with CCT domain-containing protein: PMID 16006578, 19011118, 12015970, 17504813, 15014450, 19029881, 18480377, 10469647
- GDH1 (AT5G18170), glutamate dehydrogenase 1: PMID 18344319
- bZIP1 (AT5G49450), basic leucine-zipper 1: PMID 18344319
- LTI78 (AT5G52310), low-temperature-responsive protein 78 (LTI78) / desiccation-responsive protein 29A (RD29A): PMID 17227550
- ZTL (AT5G57360), Galactose oxidase/kelch repeat superfamily protein: PMID 18344319
- TOC1 (AT5G61380), CCT motif -containing response regulator protein: PMID 18344319, 14741378, 16595397, 19286557, 17616736, 21205033, 12015970, 12096092, 19029881, 21474993, 11486091, 21483796, 20233950, 21236675, 18614706
